Reaction: O2 + Fructosyl propylamine <-> H2O2 + Propylamine + Glucosone (SABIO-RK)

Aspergillus fumigatus: With oxygen as acceptor (EC 1.5.3), AFUA_2G02030 (Q4WIF5), O42629. Source: A continuous enzyme assay and characterisation of fructosyl amine oxidase enzymes (EC 1.5.3) (PMID 15629109).
  Fructosyl propylamine + O2 => H2O2 + Propylamine + Glucosone; rate law Michaelis-Menten; recombinant; pH 8, 25 °C; concentration(O2) 0.00026 M, concentration(Fructosyl propylamine) 5e-06 to 0.0008 M, Km(Fructosyl propylamine) 1.1e-05 ± 4e-07 M, kcat/Km(Fructosyl propylamine) 3.25e+05 ± 2.4e+04 M^-1 s^-1, kcat 3.5 ± 0.3 s^-1